A compound

Properties
  Formula: C19H29NO5
  Exact mass: 351.2046
  Mol weight: 351.44

Classification
  Prodrugs [br08324.html]

The compound described above: Dipivefrin
KEGG compound C06963
Also called: Dipivefrine

Comment
  Same as: D02349

Cross-references
  CAS: 52365-63-6
  PubChem: 9177
  ChEBI: 4646
  NIKKAJI: J244.400C
